Organism: Janthinobacterium sp. (strain Marseille) (Minibacterium massiliensis)

Sub-pathway: D-alanine from L-alanine
Step 1 of 1: Alanine racemase, gene alr (mma_1525), UniProt A6SY68, EC 5.1.1.1
  L-alanine = D-alanine [RHEA:20249]
  Cofactors: pyridoxal 5'-phosphate
  Function: Catalyzes the interconversion of L-alanine and D-alanine. May also act on other amino acids.
  Evidence for the pathway: by sequence model

Pathway: D-alanine biosynthesis (amino-acid biosynthesis) in Janthinobacterium sp. (strain Marseille) (Minibacterium massiliensis).
